NSMAF: pathway-derived functional interactions
Reactome functional interaction network. Organism: Homo sapiens.

NSMAF acts on [activation, same complex, shared input] SMPD3.
NSMAF acts on [activation] SMPD1.
NSMAF is acted on by [expression control] RAD21.
NSMAF is functionally linked, without direction, to [same complex, same reaction, shared input] TNF, TNFRSF1A.
NSMAF is functionally linked, without direction, to [same complex, shared input] RACK1, SMPD2.
NSMAF is functionally linked, without direction, to [same reaction] BIRC3, CRADD, MADD, RIPK1, TRADD, TRAF2.